kcnb1 (ZFIN:ZDB-GENE-090831-3)
Organism: Danio rerio
Type: Gene Ontology causal activity model

Annotated activities:
- kcnb1 acts causally upstream of or within ventricular system development [mutant phenotype: PMID 27729411]
- kcnb1 acts causally upstream of or within epiboly [mutant phenotype: PMID 27729411]